PTK2 (PTK2 protein tyrosine kinase 2)
Signalling relations curated in SPIKE. Organism: Homo sapiens.

- Member of: focal adhesion (complex)
- Upstream: PTPN12 inhibits (-) PTK2 by dephosphorylation [Zheng 2011, PMID 21876001]
- Upstream: CASP3 inhibits (-) PTK2 by proteolytic processing [Levkau 1998, PMID 9463408] [van de Water 1999, PMID 10224094]
- Upstream: TP53 inhibits (-) PTK2 by transcription regulation. Automated transfer [Riley 2008, PMID 18431400]
- Upstream: SRC activates (+) PTK2. Extracted automatically from Kegg XML filespath:hsa04510
- Upstream: PXN regulates (effect not stated) PTK2. Extracted automatically from Kegg XML filespath:hsa04510
- Upstream: PTK2 activates (+) PTK2 by phosphorylation [Mlinaric-Rascan 2001, PMID 11389892]
- Downstream: PTK2 activates (+) BCAR1. Extracted automatically from Kegg XML filespath:hsa04510 [Schlaepfer 1997, PMID 9148935]
- Downstream: PTK2 activates (+) PTK2 by phosphorylation [Mlinaric-Rascan 2001, PMID 11389892]
- Downstream: PTK2 activates (+) PI3K - p85, acting on PIK3R1. Exchange between the family kegg_pik3r1

 Kegg Focal adhesion map map=map04510
- Interacts with: ERBB3 (IP) [PMID 16189514]; TRIP6 (IP) [PMID 16713569]; TP53 (IP) [PMID 19857493]; TNFRSF1A [PMID 12748169]; TGFB1I1 (IP) [PMID 9756887, 16713569]; FYN (IP) [PMID 16713569]; STAT1 (IP) [PMID 16189514]; SYK (IP) [PMID 16189514]; PDGFRB (IP) [PMID 16713569]; CD47 (IP) [PMID 16189514]; ERBB2 (IP) [PMID 16713569]; ATG12 (IP) [PMID 16189514]; LYN [PMID 11389892]; GIT1 (IP) [PMID 16713569]; CD79B [PMID 11389892]; BMX (IP) [PMID 16189514]; TNS3 [PMID 19732724]; NCK2 (IP) [PMID 16713569]; SOCS2 (IP) [PMID 16189514]; ITGB2 (IP) [PMID 16189514]; BCAR1 [PMID 9285683, 10092764]; GRB7 (IP) [PMID 16189514]; CCNA1 (Y2H) [PMID 17145710]; RIPK1 [PMID 12748169]; PPP1CB (IP) [PMID 16189514]
- Interacts with: RHOU (IP) [PMID 18086875]; EGFR (IP) [PMID 16713569]; RAC1 (Y2H) [PMID 20936779]; CXCR4 [PMID 11668182]; GSK3B (IP) [PMID 16189514]; NCOA1 (IP) [PMID 16291744]; PTPN11 (IP) [PMID 16189514]; PTPN1 [PMID 16291744]; PXN (IP) [PMID 12065577, 16713569]; SHC1 (IP) [PMID 16713569]; ITGB1 (IP) [PMID 16189514]; PIK3R1 (IP) [PMID 16713569]; SRC (IP) [PMID 16291744, 16713569]; CD4 (IP) [PMID 16189514]; LCK [PMID 9257837]; EZR (IP) [PMID 16189514]; GRB2 (IP) [PMID 9148935, 16713569]; IGHM [PMID 11389892]; EFS (IP) [PMID 16189514]; NEDD9 [PMID 9233773]